Reaction: 2 Undecaprenyl-diphospho N-acetylglucosamine-N-acetylmannosaminuronate-N-acetamido-4,6-dideoxy-D-galactose (MNXM1104103) + 2 H(+) (MNXM1) = (enterobacterial common antigen)x2 undecaprenyl-diphosphate (MNXM1137710) + undecaprenyl diphosphate (MNXM1364680)
Mass and charge balanced.

The same reaction in each source database:
- BiGG: (enterobacterial common antigen)x2 undecaprenyl-diphosphate + H+ + Undecaprenyl diphosphate = 2 Undecaprenyl-diphospho N-acetylglucosamine-N-acetylmannosaminuronate-N-acetamido-4,6-dideoxy-D-galactose

Names: Enterobacterial common antigen polymerase (periplasm)

Source identifiers: BiGG ECAP1pp
MetaNetX MNXR97874
